A KEGG ortholog group

[Pathways]
  MAPK signaling pathway - yeast (map04011)

[Functional classification]
  KEGG Orthology (KO) > Brite Hierarchies > Protein families: metabolism > Protein kinases
  Enzymes > 2. Transferases > 2.7  Transferring phosphorus-containing groups > 2.7.12  Dual-specificity kinases (those acting on Ser/Thr and Tyr residues) > 2.7.12.2  this ortholog
  Protein kinases > Serine/threonine kinases: STE group > STE7 family

Name of this ortholog: mitogen-activated protein kinase kinase
KEGG ortholog K11226
Symbol: STE7
EC: 2.7.12.2

[Genes in model organisms]
  Saccharomyces cerevisiae (budding yeast): STE7
  Schizosaccharomyces pombe (fission yeast): byr1

[Cross-references]
  COG: COG0515
  GO: 0004708

[References]
  Maleri S et al. Persistent activation by constitutive Ste7 promotes Kss1-mediated invasive growth but fails to support Fus3-dependent mating in yeast. Mol Cell Biol 24:9221-38 (2004) doi:10.1128/MCB.24.20.9221-9238.2004
  Hurst JH and Dohlman HG. Dynamic ubiquitination of the mitogen-activated protein kinase kinase (MAPKK) Ste7 determines mitogen-activated protein kinase (MAPK) specificity. J Biol Chem 288:18660-71 (2013) doi:10.1074/jbc.M113.475707
